Peptidyl-diphthamide biosynthesis in Parastagonospora nodorum (strain SN15 / ATCC MYA-4574 / FGSC 10173) (Glume blotch fungus) (Phaeosphaeria nodorum)

Class: Protein modification

Member: NADH-cytochrome b5 reductase 1, gene CBR1, UniProt Q0UEY4, EC 1.6.2.2
  2 Fe(III)-[cytochrome b5] + NADH = 2 Fe(II)-[cytochrome b5] + NAD(+) + H(+) [RHEA:46680]
  2 Fe(3+)-[Dph3] + NADH => 2 Fe(2+)-[Dph3] + NAD(+) + H(+) [RHEA:71231]
  Cofactors: FAD
  Location: Mitochondrion outer membrane; Single-pass membrane protein
  Evidence for the pathway: by similarity
